Reaction: D-Glucarate <-> H2O + 5-Dehydro-4-deoxy-D-glucarate (SABIO-RK)

Acinetobacter baylyi: glucarate dehydratase (EC 4.2.1.40), gudD (Q6FFQ2). Source: New insights into the alternative D-glucarate degradation pathway (PMID 18364348).
  D-Glucarate => 5-Dehydro-4-deoxy-D-glucarate + H2O; recombinant; pH 7.5, 22 °C; kcat 6.39 ± 0.26 s^-1, Km(D-Glucarate) 0.000101 ± 1.5e-05 M, concentration(unknown compound) 0.0007 mg/ml, kcat/Km(D-Glucarate) 6.33e+04 M^-1 s^-1
Escherichia coli: glucarate dehydratase (EC 4.2.1.40), gudD (P0AES2). Source: Evolution of enzymatic activities in the enolase superfamily: crystallographic and mutagenesis studies of the reaction catalyzed by D-glucarate dehydratase from Escherichia coli (PMID 10769114).
  D-Glucarate => H2O + 5-Dehydro-4-deoxy-D-glucarate; pH 7.5, 22 °C; kcat/Km(D-Glucarate) 5.8e+05 M^-1 s^-1, concentration(D-Glucarate) 0 to 0.01 M, kcat 35 s^-1
  D-Glucarate => H2O + 5-Dehydro-4-deoxy-D-glucarate
  D-Glucarate => 5-Dehydro-4-deoxy-D-glucarate + H2O
Escherichia coli: glucarate dehydratase (EC 4.2.1.40), gudD (P0AES2). Source: Evolution of enzymatic activities in the enolase superfamily: identification of the general acid catalyst in the active site of D-glucarate dehydratase from Escherichia coli (PMID 11513584).
  D-Glucarate => 5-Dehydro-4-deoxy-D-glucarate + H2O
  values for mutant N341L, pH 7.5, 22.0 °C: kcat/Km(D-Glucarate) 27 M^-1 s^-1
  values for mutant N341D, pH 7.5, 22.0 °C: kcat/Km(D-Glucarate) 100 M^-1 s^-1
Escherichia coli: glucarate dehydratase (EC 4.2.1.40), gudD (P0AES2). Source: Evolution of enzymatic activities in the enolase superfamily: characterization of the (D)-glucarate/galactarate catabolic pathway in Escherichia coli (PMID 9772162).
  D-Glucarate => H2O + 5-Dehydro-4-deoxy-D-glucarate; cofactor Mg2+; recombinant; pH 8, 22 °C; kcat 20 ± 1 s^-1, concentration(Mg2+) 0.005 M, Km(D-Glucarate) 6e-05 ± 2e-06 M, kcat/Km(D-Glucarate) 3.3e+05 M^-1 s^-1, concentration(D-Glucarate) 0 to 0.01 M
Escherichia coli: glucarate dehydratase (EC 4.2.1.40), gudX (Q46915). Source: Evolution of enzymatic activities in the enolase superfamily: characterization of the (D)-glucarate/galactarate catabolic pathway in Escherichia coli (PMID 9772162).
  D-Glucarate => 5-Dehydro-4-deoxy-D-glucarate + H2O; cofactor Mg2+; recombinant; pH 8, 22 °C; Km(D-Glucarate) 0.00032 ± 8e-06 M, kcat 0.056 ± 0.003 s^-1, kcat/Km(D-Glucarate) 170 M^-1 s^-1, concentration(D-Glucarate) 0 to 0.01 M, concentration(Mg2+) 0.005 M
Pseudomonas putida: glucarate dehydratase (EC 4.2.1.40), gudD (P42206). Source: Evolution of enzymatic activities in the enolase superfamily: partitioning of reactive intermediates by (D)-glucarate dehydratase from Pseudomonas putida (PMID 9772160).
  D-Glucarate => H2O + 5-Dehydro-4-deoxy-D-glucarate; recombinant; pH 8, 22 °C; kcat 17 ± 3 s^-1, Km(D-Glucarate) 6.7e-08 ± 6e-08 M, kcat/Km(D-Glucarate) 2.5e+05 M^-1 s^-1, concentration(D-Glucarate) 0 to 0.1 M